CDP-diacylglycerol degradation in Escherichia coli O127:H6 (strain E2348/69 / EPEC)

Class: Phospholipid metabolism

Sub-pathway: phosphatidate from CDP-diacylglycerol
Step 1 of 1: CDP-diacylglycerol pyrophosphatase, gene cdh (E2348C_4222), UniProt B7UNN8, EC 3.6.1.26
  a CDP-1,2-diacyl-sn-glycerol + H2O = a 1,2-diacyl-sn-glycero-3-phosphate + CMP + 2 H(+) [RHEA:15221]
  Location: Cell inner membrane; Single-pass membrane protein
  Evidence for the pathway: by sequence model
